Organism: Maricaulis maris (strain MCS10) (Caulobacter maris)

Sub-pathway: (R)-lactate from methylglyoxal
Step 2 of 2: Hydroxyacylglutathione hydrolase, gene gloB (Mmar10_2381), UniProt Q0AM20, EC 3.1.2.6
  an S-(2-hydroxyacyl)glutathione + H2O = a 2-hydroxy carboxylate + glutathione + H(+) [RHEA:21864]
  Cofactors: Zn(2+)
  Function: Thiolesterase that catalyzes the hydrolysis of S-D-lactoyl-glutathione to form glutathione and D-lactic acid.
  Evidence for the pathway: by sequence model

Pathway: methylglyoxal degradation (secondary metabolite metabolism) in Maricaulis maris (strain MCS10) (Caulobacter maris).
